HOG1 (SGD:S000004103)
GO-CAM causal activity model. Organism: Saccharomyces cerevisiae S288C.

Annotated activities:
- HOG1 has MAP kinase activity; input NET1 [direct assay: PMID 32265285]
- HOG1 has MAP kinase activity; input RCK2; part of cellular response to osmotic stress [direct assay: PMID 10805732]
- HOG1 has calmodulin binding; input CMD1; part of cellular hyperosmotic response [physical interaction: PMID 27421986]
- HOG1 has chromatin binding; input CDC28; part of cellular response to osmotic stress [direct assay: PMID 24508389]
- HOG1 acts in positive regulation of transcription by RNA polymerase II (input YHR140W) [mutant phenotype: PMID 23435728]
- HOG1 acts in positive regulation of transcription by RNA polymerase II (input YHR022C) [mutant phenotype: PMID 23435728]
- HOG1 acts in negative regulation of exit from mitosis (part of cellular hyperosmotic response) [direct assay: PMID 32265285]
- HOG1 acts in regulation of transcription by RNA polymerase II (part of cellular response to osmotic stress) [direct assay: PMID 23178807]
- HOG1 acts in positive regulation of transcription by RNA polymerase II (input GRE1) [mutant phenotype: PMID 23435728]
- HOG1 acts in positive regulation of transcription by RNA polymerase II (input SPS100) [mutant phenotype: PMID 23435728]
- HOG1 acts in positive regulation of transcription by RNA polymerase II (part of cellular response to osmotic stress) [direct assay, mutant phenotype: PMID 12743037, PMID 23435728]
- HOG1 acts in positive regulation of transcription by RNA polymerase II (input SIP18) [mutant phenotype: PMID 23435728]
- HOG1 acts in regulation of nuclear cell cycle DNA replication (part of cellular response to osmotic stress) [direct assay: PMID 23178807]
- HOG1 acts in positive regulation of transcription by RNA polymerase II (input RTN2) [mutant phenotype: PMID 23435728]
- HOG1 acts in osmosensory signaling pathway [mutant phenotype: PMID 7681220]
- HOG1 acts in positive regulation of transcription by RNA polymerase II (part of cellular response to osmotic stress; input CDC28) [mutant phenotype: PMID 24508389]
- HOG1 acts in regulation of macroautophagy (part of cellular response to osmotic stress) [mutant phenotype: PMID 16874103]
- HOG1 acts in hyperosmotic response [mutant phenotype: PMID 7681220]
Other statements:
- HOG1 (located in cytoplasm) [direct assay: PMID 10817757]
- HOG1 (located in nucleus) [direct assay: PMID 10817757]